# EIF5AL1
Organism: Homo sapiens
Identifier: Q6IS14
Protein name: Eukaryotic translation initiation factor 5A-1-like

Regulation collected from pathway and interaction resources:
- AR (Androgen receptor) regulates transcription of EIF5AL1 [HTRIdb; PMID 20610535]

Intercellular roles and location: intracellular